Organism: Mus musculus
Source: CORUM 5.0

Subunits:
Cbl
Frs2
Grb2

Complex: Cbl-Frs2-Grb2 complex